Organism: Homo sapiens
Source: Surfaceome, subclasses

Members (3):
- TTYH1, TTYH2, TTYH3

Category: Channels;Chloride_channels;Tweety